MNXR179458: RXN-4541

Reaction: beta-D-ribopyranose + cis-zeatin = 9-ribosyl-cis-zeatin + H2O
Mass and charge balanced.
Compounds:
- beta-D-ribopyranose (MNXM732914; chebi:27476), C5H10O5, charge 0, SMILES O[C@@H]1[C@H](O)[C@H](O)CO[C@H]1O
- cis-zeatin (MNXM733190; chebi:46570), C10H13N5O, charge 0, SMILES C/C(=C/CNC1=NC=NC2=C1N=CN2)CO
- 9-ribosyl-cis-zeatin (MNXM735364; chebi:20833), C15H21N5O5, charge 0, SMILES C/C(=C/CNC1=NC=NC2=C1N=CN2[C@@H]1O[C@H](CO)[C@@H](O)[C@H]1O)CO
- H2O (WATER; mnx:WATER), H2O, charge 0, SMILES [H]O[H]

The same reaction in each source database:
- ModelSEED rxn30841 (RXN-4541; reac_772): H2O + cis-Zeatin riboside = Ribose + cis-Zeatin
